DACT2 (dapper, antagonist of beta-catenin, homolog 2 (Xenopus laevis))
Signalling relations curated in SPIKE. Organism: Homo sapiens.

Member of: DACTs (family)
Downstream: DACT2 inhibits (-) ACVR1B by physical interaction. Dact2 has been implicated in TGFb signaling via binding, endocytosis, and lysosomal degradation of the Alk4/ 5 subtype of TGFb receptor proteins [Su 2007, PMID 17197390] [Kivimae 2011, PMID 21718540]
Interacts with: CSNK1E (IP) [PMID 21718540]; DVL1 [PMID 11970895, 16446366]; CSNK1D (IP) [PMID 21718540]